Interplay between the ribosomal stress-ribosomal proteins-p53-MDM2 pathway and the ribosomal stress-ribosomal proteins-c-Myc pathway
Scission of the p53-MDM2 Loop by Ribosomal Proteins. Xiang Zhou, et al. Genes Cancer. 2012 Mar;3(3-4):298-310. PMC3494370, F2

Interplay between the ribosomal stress-ribosomal proteins-p53-MDM2 pathway and the ribosomal stress-ribosomal proteins-c-Myc pathway. In response to nucleolar stress, several ribosomal proteins (RPs) as well as NS and C23 not only associate with MDM2 and inhibit its activity toward p53, consequently activating p53, but also suppress c-Myc transcriptional activity and c-Myc mRNA expression. As a concerted outcome, cells undergo growth arrest, senescence, and apoptosis.

Candidate Homo sapiens genes, from OCR of the figure and alias matching: MDM2, MYC, TP53, RNF2, EP300
